Celrr (MGI:MGI:2685664)
GO-CAM causal activity model. Organism: Mus musculus.

Annotated activities:
- Celrr acts causally upstream of or within regulation of gene expression [PMID 26034286]
- Celrr has no recorded molecular function [GO_REF:0000015]
Other statements:
- Celrr has no recorded location [GO_REF:0000015]